A lipid-related gene of Danio rerio (LIPID MAPS Proteome Database).

Similarity: Contains ENTH (epsin N-terminal homology) domain.
GO function: 1-phosphatidylinositol binding (IEA)
GO process: clathrin coat assembly (IEA)
GO component: clathrin coat (IEA)
Domains: AP180 N-terminal homology (ANTH) domain; ENTH_VHS; Epsin-like_N; Phosphoinositide-binding clathrin adaptor, domain 2

Together, these records describe picalmb, phosphatidylinositol binding clathrin assembly protein b (Danio rerio).